A mathematical model (Saccharomyces cerevisiae)

81. citrate to cis-aconitate(3-): citrate(3-) [intracellular] <=> cis-aconitate(3-) [intracellular] + water [intracellular]
   modifiers: cis-aconitate(3-) [intracellular], citrate(3-) [intracellular], water [intracellular]
   rate = intracellular * function_81(Keq_r_0330, Vmax_r_0330, intracellular, kmp_s_0501r_0330, kmp_s_1434_br_0330, kms_s_0507r_0330, s_0501, s_0507, s_1434_b)
   with Keq_r_0330 = 0.6039, Vmax_r_0330 = 4.40547, kmp_s_0501r_0330 = 0.549, kmp_s_1434_br_0330 = 0.549, kms_s_0507r_0330 = 0.549
   GENE_ASSOCIATION:YLR304C
82. CTP synthase (NH3): ammonium [intracellular] + ATP [intracellular] + UTP [intracellular] <=> ADP [intracellular] + CTP [intracellular] + 2 H+ [intracellular] + phosphate [intracellular]
   modifiers: ADP [intracellular], ammonium [intracellular], ATP [intracellular], CTP [intracellular], H+ [intracellular], phosphate [intracellular], UTP [intracellular]
   rate = intracellular * function_82(Keq_r_0336, Vmax_r_0336, intracellular, kmp_s_0400r_0336, kmp_s_0521r_0336, kmp_s_0763_br_0336, kmp_s_1207r_0336, kms_s_0430r_0336, kms_s_0446r_0336, kms_s_1430r_0336, s_0400, s_0430, s_0446, s_0521, s_0763_b, s_1207, s_1430)
   with Keq_r_0336 = 0.521887, Vmax_r_0336 = 0.703339, kmp_s_0400r_0336 = 1.71907, kmp_s_0521r_0336 = 0.549, kmp_s_0763_br_0336 = 0.549, kmp_s_1207r_0336 = 0.549, kms_s_0430r_0336 = 0.549, kms_s_0446r_0336 = 1.09208, kms_s_1430r_0336 = 0.549
   GENE_ASSOCIATION:(YBL039C or YJR103W)
83. cystathionine beta-synthase: L-homocysteine [intracellular] + L-serine [intracellular] <=> L-cystathionine [intracellular] + water [intracellular]
   modifiers: L-cystathionine [intracellular], L-homocysteine [intracellular], L-serine [intracellular], water [intracellular]
   rate = intracellular * function_83(Keq_r_0338, Vmax_r_0338, intracellular, kmp_s_0888r_0338, kmp_s_1434_br_0338, kms_s_0917r_0338, kms_s_0943r_0338, s_0888, s_0917, s_0943, s_1434_b)
   with Keq_r_0338 = 1.1, Vmax_r_0338 = 0.18326, kmp_s_0888r_0338 = 0.549, kmp_s_1434_br_0338 = 0.549, kms_s_0917r_0338 = 0.549, kms_s_0943r_0338 = 0.549
   GENE_ASSOCIATION:YGR155W
84. cystathionine g-lyase: L-cystathionine [intracellular] + water [intracellular] <=> 2-oxobutanoate [intracellular] + ammonium [intracellular] + L-cysteine [intracellular]
   modifiers: 2-oxobutanoate [intracellular], ammonium [intracellular], L-cystathionine [intracellular], L-cysteine [intracellular], water [intracellular]
   rate = intracellular * function_84(Keq_r_0339, Vmax_r_0339, intracellular, kmp_s_0183r_0339, kmp_s_0430r_0339, kmp_s_0889r_0339, kms_s_0888r_0339, kms_s_1434_br_0339, s_0183, s_0430, s_0888, s_0889, s_1434_b)
   with Keq_r_0339 = 0.6039, Vmax_r_0339 = 0.719947, kmp_s_0183r_0339 = 0.549, kmp_s_0430r_0339 = 0.549, kmp_s_0889r_0339 = 0.549, kms_s_0888r_0339 = 0.549, kms_s_1434_br_0339 = 0.549
   GENE_ASSOCIATION:YAL012W
85. cystathionine gamma-synthase: L-cysteine [intracellular] + O-acetyl-L-homoserine [intracellular] <=> acetate [intracellular] + H+ [intracellular] + L-cystathionine [intracellular]
   modifiers: acetate [intracellular], H+ [intracellular], L-cystathionine [intracellular], L-cysteine [intracellular], O-acetyl-L-homoserine [intracellular]
   rate = intracellular * function_85(Keq_r_0340, Vmax_r_0340, intracellular, kmp_s_0369r_0340, kmp_s_0763_br_0340, kmp_s_0888r_0340, kms_s_0889r_0340, kms_s_1117r_0340, s_0369, s_0763_b, s_0888, s_0889, s_1117)
   with Keq_r_0340 = 0.6039, Vmax_r_0340 = 0.431968, kmp_s_0369r_0340 = 0.549, kmp_s_0763_br_0340 = 0.549, kmp_s_0888r_0340 = 0.549, kms_s_0889r_0340 = 0.549, kms_s_1117r_0340 = 0.549
   GENE_ASSOCIATION:(YJR130C or YML082W)
86. cytidylate kinase (CMP): ADP [intracellular] + CDP [intracellular] <=> ATP [intracellular] + CMP [intracellular]
   modifiers: ADP [intracellular], ATP [intracellular], CDP [intracellular], CMP [intracellular]
   rate = intracellular * function_86(Keq_r_0345, Vmax_r_0345, intracellular, kmp_s_0446r_0345, kmp_s_0511r_0345, kms_s_0400r_0345, kms_s_0481r_0345, s_0400, s_0446, s_0481, s_0511)
   with Keq_r_0345 = 0.698801, Vmax_r_0345 = 0.19019, kmp_s_0446r_0345 = 1.09208, kmp_s_0511r_0345 = 0.549, kms_s_0400r_0345 = 1.71907, kms_s_0481r_0345 = 0.549
   GENE_ASSOCIATION:
87. cytochrome P450 lanosterol 14-alpha-demethylase (NAD): 2 H+ [intracellular] + lanosterol [intracellular] + 3 NADH [intracellular] + 3 oxygen [intracellular] <=> 4,4-dimethyl-5alpha-cholesta-8,14,24-trien-3beta-ol [intracellular] + formate [intracellular] + 3 NAD(+) [intracellular] + 4 water [intracellular]
   modifiers: 4,4-dimethyl-5alpha-cholesta-8,14,24-trien-3beta-ol [intracellular], formate [intracellular], H+ [intracellular], lanosterol [intracellular], NAD(+) [intracellular], NADH [intracellular], oxygen [intracellular], water [intracellular]
   rate = intracellular * function_87(Keq_r_0347, Vmax_r_0347, intracellular, kmp_s_0268r_0347, kmp_s_0689r_0347, kmp_s_1082r_0347, kmp_s_1434_br_0347, kms_s_0763_br_0347, kms_s_0963r_0347, kms_s_1087r_0347, kms_s_1160r_0347, s_0268, s_0689, s_0763_b, s_0963, s_1082, s_1087, s_1160, s_1434_b)
   with Keq_r_0347 = 5726.73, Vmax_r_0347 = 0.12924, kmp_s_0268r_0347 = 0.549, kmp_s_0689r_0347 = 0.549, kmp_s_1082r_0347 = 1.50326, kmp_s_1434_br_0347 = 0.549, kms_s_0763_br_0347 = 0.549, kms_s_0963r_0347 = 0.549, kms_s_1087r_0347 = 0.0867353, kms_s_1160r_0347 = 0.549
   GENE_ASSOCIATION:((YHR007C and YIL043C and YNL111C) or (YHR007C and YKL150W and YNL111C))
88. D-arabinose 1-dehydrogenase (NAD): D-arabinono-1,4-lactone [intracellular] + H+ [intracellular] + NADH [intracellular] <=> D-arabinose [intracellular] + NAD(+) [intracellular]
   modifiers: D-arabinono-1,4-lactone [intracellular], D-arabinose [intracellular], H+ [intracellular], NAD(+) [intracellular], NADH [intracellular]
   rate = intracellular * function_88(Keq_r_0351, Vmax_r_0351, intracellular, kmp_s_0530r_0351, kmp_s_1082r_0351, kms_s_0529r_0351, kms_s_0763_br_0351, kms_s_1087r_0351, s_0529, s_0530, s_0763_b, s_1082, s_1087)
   with Keq_r_0351 = 34.7263, Vmax_r_0351 = 3.30331, kmp_s_0530r_0351 = 0.549, kmp_s_1082r_0351 = 1.50326, kms_s_0529r_0351 = 0.549, kms_s_0763_br_0351 = 0.549, kms_s_1087r_0351 = 0.0867353
   GENE_ASSOCIATION:YMR041C
89. D-arabinose 1-dehydrogenase (NADP): D-arabinose [intracellular] + NADP(+) [intracellular] <=> D-arabinono-1,4-lactone [intracellular] + H+ [intracellular] + NADPH [intracellular]
   modifiers: D-arabinono-1,4-lactone [intracellular], D-arabinose [intracellular], H+ [intracellular], NADP(+) [intracellular], NADPH [intracellular]
   rate = intracellular * function_89(Keq_r_0352, Vmax_r_0352, intracellular, kmp_s_0529r_0352, kmp_s_0763_br_0352, kmp_s_1096r_0352, kms_s_0530r_0352, kms_s_1091r_0352, s_0529, s_0530, s_0763_b, s_1091, s_1096)
   with Keq_r_0352 = 0.6039, Vmax_r_0352 = 3.30329, kmp_s_0529r_0352 = 0.549, kmp_s_0763_br_0352 = 0.549, kmp_s_1096r_0352 = 0.549, kms_s_0530r_0352 = 0.549, kms_s_1091r_0352 = 0.549
   GENE_ASSOCIATION:YBR149W
90. dCMP deaminase: ammonium [intracellular] + dUMP [intracellular] <=> dCMP [intracellular] + H+ [intracellular] + water [intracellular]
   modifiers: ammonium [intracellular], dCMP [intracellular], dUMP [intracellular], H+ [intracellular], water [intracellular]
   rate = intracellular * function_90(Keq_r_0357, Vmax_r_0357, intracellular, kmp_s_0569r_0357, kmp_s_0763_br_0357, kmp_s_1434_br_0357, kms_s_0430r_0357, kms_s_0624r_0357, s_0430, s_0569, s_0624, s_0763_b, s_1434_b)
   with Keq_r_0357 = 0.6039, Vmax_r_0357 = 0.0163349, kmp_s_0569r_0357 = 0.549, kmp_s_0763_br_0357 = 0.549, kmp_s_1434_br_0357 = 0.549, kms_s_0430r_0357 = 0.549, kms_s_0624r_0357 = 0.549
   GENE_ASSOCIATION:YHR144C
91. deoxyadenylate kinase: ADP [intracellular] + dADP [intracellular] <=> ATP [intracellular] + dAMP [intracellular]
   modifiers: ADP [intracellular], ATP [intracellular], dADP [intracellular], dAMP [intracellular]
   rate = intracellular * function_91(Keq_r_0360, Vmax_r_0360, intracellular, kmp_s_0446r_0360, kmp_s_0564r_0360, kms_s_0400r_0360, kms_s_0562r_0360, s_0400, s_0446, s_0562, s_0564)
   with Keq_r_0360 = 0.698801, Vmax_r_0360 = 0.015323, kmp_s_0446r_0360 = 1.09208, kmp_s_0564r_0360 = 0.549, kms_s_0400r_0360 = 1.71907, kms_s_0562r_0360 = 0.549
   GENE_ASSOCIATION:
92. deoxyguanylate kinase (dGMP:ATP): ADP [intracellular] + dGDP [intracellular] <=> ATP [intracellular] + dGMP [intracellular]
   modifiers: ADP [intracellular], ATP [intracellular], dGDP [intracellular], dGMP [intracellular]
   rate = intracellular * function_92(Keq_r_0362, Vmax_r_0362, intracellular, kmp_s_0446r_0362, kmp_s_0593r_0362, kms_s_0400r_0362, kms_s_0591r_0362, s_0400, s_0446, s_0591, s_0593)
   with Keq_r_0362 = 0.698801, Vmax_r_0362 = 0.010395, kmp_s_0446r_0362 = 1.09208, kmp_s_0593r_0362 = 0.549, kms_s_0400r_0362 = 1.71907, kms_s_0591r_0362 = 0.549
   GENE_ASSOCIATION:YDR454C
93. diacylglycerol acyltransferase: acyl-CoA [intracellular] + diglyceride [intracellular] <=> coenzyme A [intracellular] + 4 H+ [intracellular] + triglyceride [intracellular]
   modifiers: acyl-CoA [intracellular], coenzyme A [intracellular], diglyceride [intracellular], H+ [intracellular], triglyceride [intracellular]
   rate = intracellular * function_93(Keq_r_0370, Vmax_r_0370, intracellular, kmp_s_0514r_0370, kmp_s_0763_br_0370, kmp_s_1399r_0370, kms_s_0386r_0370, kms_s_0596r_0370, s_0386, s_0514, s_0596, s_0763_b, s_1399)
   with Keq_r_0370 = 0.0999269, Vmax_r_0370 = 0.0120878, kmp_s_0514r_0370 = 0.549, kmp_s_0763_br_0370 = 0.549, kmp_s_1399r_0370 = 0.549, kms_s_0386r_0370 = 0.549, kms_s_0596r_0370 = 0.549
   GENE_ASSOCIATION:YOR245C
94. diacylglycerol pyrophosphate phosphatase: phosphatidate [intracellular] + water [intracellular] <=> diglyceride [intracellular] + 2 H+ [intracellular] + phosphate [intracellular]
   modifiers: diglyceride [intracellular], H+ [intracellular], phosphate [intracellular], phosphatidate [intracellular], water [intracellular]
   rate = intracellular * function_94(Keq_r_0371, Vmax_r_0371, intracellular, kmp_s_0596r_0371, kmp_s_0763_br_0371, kmp_s_1207r_0371, kms_s_1215r_0371, kms_s_1434_br_0371, s_0596, s_0763_b, s_1207, s_1215, s_1434_b)
   with Keq_r_0371 = 0.331541, Vmax_r_0371 = 0.00525138, kmp_s_0596r_0371 = 0.549, kmp_s_0763_br_0371 = 0.549, kmp_s_1207r_0371 = 0.549, kms_s_1215r_0371 = 0.549, kms_s_1434_br_0371 = 0.549
   GENE_ASSOCIATION:YDR284C
95. dihydoorotic acid dehydrogenase: (S)-dihydroorotate [intracellular] + oxygen [intracellular] <=> hydrogen peroxide [intracellular] + orotate [intracellular]
   modifiers: (S)-dihydroorotate [intracellular], hydrogen peroxide [intracellular], orotate [intracellular], oxygen [intracellular]
   rate = intracellular * function_95(Keq_r_0374, Vmax_r_0374, intracellular, kmp_s_0801r_0374, kmp_s_1154r_0374, kms_s_0064r_0374, kms_s_1160r_0374, s_0064, s_0801, s_1154, s_1160)
   with Keq_r_0374 = 1.1, Vmax_r_0374 = 0.52591, kmp_s_0801r_0374 = 0.549, kmp_s_1154r_0374 = 0.549, kms_s_0064r_0374 = 0.549, kms_s_1160r_0374 = 0.549
   GENE_ASSOCIATION:YKL216W
96. dihydrofolate reductase: dihydrofolic acid [intracellular] + H+ [intracellular] + NADPH [intracellular] <=> 5,6,7,8-tetrahydrofolic acid [intracellular] + NADP(+) [intracellular]
   modifiers: 5,6,7,8-tetrahydrofolic acid [intracellular], dihydrofolic acid [intracellular], H+ [intracellular], NADP(+) [intracellular], NADPH [intracellular]
   rate = intracellular * function_96(Keq_r_0375, Vmax_r_0375, intracellular, kmp_s_0309r_0375, kmp_s_1091r_0375, kms_s_0601r_0375, kms_s_0763_br_0375, kms_s_1096r_0375, s_0309, s_0601, s_0763_b, s_1091, s_1096)
   with Keq_r_0375 = 2.00364, Vmax_r_0375 = 0.0240791, kmp_s_0309r_0375 = 0.549, kmp_s_1091r_0375 = 0.549, kms_s_0601r_0375 = 0.549, kms_s_0763_br_0375 = 0.549, kms_s_1096r_0375 = 0.549
   GENE_ASSOCIATION:YOR236W
97. dihydroorotase: H+ [intracellular] + N-carbamoyl-L-aspartate [intracellular] <=> (S)-dihydroorotate [intracellular] + water [intracellular]
   modifiers: (S)-dihydroorotate [intracellular], H+ [intracellular], N-carbamoyl-L-aspartate [intracellular], water [intracellular]
   rate = intracellular * function_97(Keq_r_0381, Vmax_r_0381, intracellular, kmp_s_0064r_0381, kmp_s_1434_br_0381, kms_s_0763_br_0381, kms_s_1073r_0381, s_0064, s_0763_b, s_1073, s_1434_b)
   with Keq_r_0381 = 1.1, Vmax_r_0381 = 0.52591, kmp_s_0064r_0381 = 0.549, kmp_s_1434_br_0381 = 0.549, kms_s_0763_br_0381 = 0.549, kms_s_1073r_0381 = 0.549
   GENE_ASSOCIATION:YLR420W
98. dihydroxy-acid dehydratase (2,3-dihydroxy-3-methylbutanoate): (R)-2,3-dihydroxy-3-methylbutanoate [intracellular] <=> 3-methyl-2-oxobutanoate [intracellular] + water [intracellular]
   modifiers: (R)-2,3-dihydroxy-3-methylbutanoate [intracellular], 3-methyl-2-oxobutanoate [intracellular], water [intracellular]
   rate = intracellular * function_98(Keq_r_0384, Vmax_r_0384, intracellular, kmp_s_0238r_0384, kmp_s_1434_br_0384, kms_s_0018r_0384, s_0018, s_0238, s_1434_b)
   with Keq_r_0384 = 0.6039, Vmax_r_0384 = 1.55099, kmp_s_0238r_0384 = 0.549, kmp_s_1434_br_0384 = 0.549, kms_s_0018r_0384 = 0.549
   GENE_ASSOCIATION:YJR016C
99. dihydroxy-acid dehydratase (2,3-dihydroxy-3-methylpentanoate): (2R,3R)-2,3-dihydroxy-3-methylpentanoate [intracellular] <=> (S)-3-methyl-2-oxopentanoate [intracellular] + water [intracellular]
   modifiers: (2R,3R)-2,3-dihydroxy-3-methylpentanoate [intracellular], (S)-3-methyl-2-oxopentanoate [intracellular], water [intracellular]
   rate = intracellular * function_99(Keq_r_0385, Vmax_r_0385, intracellular, kmp_s_0058r_0385, kmp_s_1434_br_0385, kms_s_0007r_0385, s_0007, s_0058, s_1434_b)
   with Keq_r_0385 = 0.6039, Vmax_r_0385 = 0.523597, kmp_s_0058r_0385 = 0.549, kmp_s_1434_br_0385 = 0.549, kms_s_0007r_0385 = 0.549
   GENE_ASSOCIATION:YJR016C
100. dihydroxyacetone kinase: ATP [intracellular] + glycerone [intracellular] <=> ADP [intracellular] + glycerone phosphate [intracellular] + H+ [intracellular]
   modifiers: ADP [intracellular], ATP [intracellular], glycerone [intracellular], glycerone phosphate [intracellular], H+ [intracellular]
   rate = intracellular * function_100(Keq_r_0386, Vmax_r_0386, intracellular, kmp_s_0400r_0386, kmp_s_0735r_0386, kmp_s_0763_br_0386, kms_s_0446r_0386, kms_s_0734r_0386, s_0400, s_0446, s_0734, s_0735, s_0763_b)
   with Keq_r_0386 = 1.04217, Vmax_r_0386 = 5.48128, kmp_s_0400r_0386 = 1.71907, kmp_s_0735r_0386 = 0.601873, kmp_s_0763_br_0386 = 0.549, kms_s_0446r_0386 = 1.09208, kms_s_0734r_0386 = 0.549
   GENE_ASSOCIATION:(YFL053W or YML070W)
101. dimethylallyltranstransferase: isopentenyl diphosphate [intracellular] + prenyl diphosphate [intracellular] <=> diphosphate [intracellular] + geranyl diphosphate [intracellular]
   modifiers: diphosphate [intracellular], geranyl diphosphate [intracellular], isopentenyl diphosphate [intracellular], prenyl diphosphate [intracellular]
   rate = intracellular * function_101(Keq_r_0387, Vmax_r_0387, intracellular, kmp_s_0605r_0387, kmp_s_0712r_0387, kms_s_0850r_0387, kms_s_1257r_0387, s_0605, s_0712, s_0850, s_1257)
   with Keq_r_0387 = 1.1, Vmax_r_0387 = 0.058597, kmp_s_0605r_0387 = 0.549, kmp_s_0712r_0387 = 0.549, kms_s_0850r_0387 = 0.549, kms_s_1257r_0387 = 0.549
   GENE_ASSOCIATION:YJL167W
102. dolichyl-phosphate D-mannosyltransferase: dolichyl phosphate [intracellular] + GDP-alpha-D-mannose [intracellular] <=> dolichyl D-mannosyl phosphate [intracellular] + GDP [intracellular]
   modifiers: dolichyl D-mannosyl phosphate [intracellular], dolichyl phosphate [intracellular], GDP [intracellular], GDP-alpha-D-mannose [intracellular]
   rate = intracellular * function_102(Keq_r_0393, Vmax_r_0393, intracellular, kmp_s_0615r_0393, kmp_s_0706r_0393, kms_s_0616r_0393, kms_s_0710r_0393, s_0615, s_0616, s_0706, s_0710)
   with Keq_r_0393 = 1.1, Vmax_r_0393 = 3.5112, kmp_s_0615r_0393 = 0.549, kmp_s_0706r_0393 = 0.549, kms_s_0616r_0393 = 0.549, kms_s_0710r_0393 = 0.549
   GENE_ASSOCIATION:YPR183W
103. dolichyl-phosphate-mannose--protein mannosyltransferase: dolichyl D-mannosyl phosphate [intracellular] <=> dolichyl phosphate [intracellular] + H+ [intracellular] + mannan [intracellular]
   modifiers: dolichyl D-mannosyl phosphate [intracellular], dolichyl phosphate [intracellular], H+ [intracellular], mannan [intracellular]
   rate = intracellular * function_103(Keq_r_0394, Vmax_r_0394, intracellular, kmp_s_0616r_0394, kmp_s_0763_br_0394, kmp_s_1011r_0394, kms_s_0615r_0394, s_0615, s_0616, s_0763_b, s_1011)
   with Keq_r_0394 = 0.331541, Vmax_r_0394 = 4.51436, kmp_s_0616r_0394 = 0.549, kmp_s_0763_br_0394 = 0.549, kmp_s_1011r_0394 = 0.549, kms_s_0615r_0394 = 0.549
   GENE_ASSOCIATION:(YDL093W or YGR199W or YJR143C or YOR321W or (YAL023C and YDL095W))
104. enolase: 2-phospho-D-glyceric acid [intracellular] <=> phosphoenolpyruvate [intracellular] + water [intracellular]
   modifiers: 2-phospho-D-glyceric acid [intracellular], phosphoenolpyruvate [intracellular], water [intracellular]
   rate = intracellular * function_104(Keq_r_0398, Vmax_r_0398, intracellular, kmp_s_1243r_0398, kmp_s_1434_br_0398, kms_s_0193r_0398, s_0193, s_1243, s_1434_b)
   with Keq_r_0398 = 6500, Vmax_r_0398 = 6.15027, kmp_s_1243r_0398 = 0.0271093, kmp_s_1434_br_0398 = 0.549, kms_s_0193r_0398 = 0.0515066
   GENE_ASSOCIATION:(YGR254W or YHR174W)
105. fatty acid synthase (n-C10:0): 3 H+ [intracellular] + malonyl-CoA [intracellular] + 2 NADPH [intracellular] + octanoate [intracellular] <=> carbon dioxide [intracellular] + coenzyme A [intracellular] + decanoate [intracellular] + 2 NADP(+) [intracellular] + water [intracellular]
   modifiers: carbon dioxide [intracellular], coenzyme A [intracellular], decanoate [intracellular], H+ [intracellular], malonyl-CoA [intracellular], NADP(+) [intracellular], NADPH [intracellular], octanoate [intracellular], water [intracellular]
   rate = intracellular * function_105(Keq_r_0417, Vmax_r_0417, intracellular, kmp_s_0470r_0417, kmp_s_0514r_0417, kmp_s_0574r_0417, kmp_s_1091r_0417, kmp_s_1434_br_0417, kms_s_0763_br_0417, kms_s_1005r_0417, kms_s_1096r_0417, kms_s_1132r_0417, s_0470, s_0514, s_0574, s_0763_b, s_1005, s_1091, s_1096, s_1132, s_1434_b)
   with Keq_r_0417 = 3.64962, Vmax_r_0417 = 0.00599719, kmp_s_0470r_0417 = 1, kmp_s_0514r_0417 = 0.549, kmp_s_0574r_0417 = 0.549, kmp_s_1091r_0417 = 0.549, kmp_s_1434_br_0417 = 0.549, kms_s_0763_br_0417 = 0.549, kms_s_1005r_0417 = 0.549, kms_s_1096r_0417 = 0.549, kms_s_1132r_0417 = 0.549
   GENE_ASSOCIATION:(YGR037C and YKL182W and YNR016C and YPL231W)
106. fatty acid synthase (n-C12:0): decanoate [intracellular] + 3 H+ [intracellular] + malonyl-CoA [intracellular] + 2 NADPH [intracellular] <=> carbon dioxide [intracellular] + coenzyme A [intracellular] + laurate [intracellular] + 2 NADP(+) [intracellular] + water [intracellular]
   modifiers: carbon dioxide [intracellular], coenzyme A [intracellular], decanoate [intracellular], H+ [intracellular], laurate [intracellular], malonyl-CoA [intracellular], NADP(+) [intracellular], NADPH [intracellular], water [intracellular]
   rate = intracellular * function_106(Keq_r_0418, Vmax_r_0418, intracellular, kmp_s_0470r_0418, kmp_s_0514r_0418, kmp_s_0968r_0418, kmp_s_1091r_0418, kmp_s_1434_br_0418, kms_s_0574r_0418, kms_s_0763_br_0418, kms_s_1005r_0418, kms_s_1096r_0418, s_0470, s_0514, s_0574, s_0763_b, s_0968, s_1005, s_1091, s_1096, s_1434_b)
   with Keq_r_0418 = 3.64962, Vmax_r_0418 = 0.00599719, kmp_s_0470r_0418 = 1, kmp_s_0514r_0418 = 0.549, kmp_s_0968r_0418 = 0.549, kmp_s_1091r_0418 = 0.549, kmp_s_1434_br_0418 = 0.549, kms_s_0574r_0418 = 0.549, kms_s_0763_br_0418 = 0.549, kms_s_1005r_0418 = 0.549, kms_s_1096r_0418 = 0.549
   GENE_ASSOCIATION:(YGR037C and YKL182W and YNR016C and YPL231W)
107. fatty acid synthase (n-C14:0): 3 H+ [intracellular] + laurate [intracellular] + malonyl-CoA [intracellular] + 2 NADPH [intracellular] <=> carbon dioxide [intracellular] + coenzyme A [intracellular] + myristate [intracellular] + 2 NADP(+) [intracellular] + water [intracellular]
   modifiers: carbon dioxide [intracellular], coenzyme A [intracellular], H+ [intracellular], laurate [intracellular], malonyl-CoA [intracellular], myristate [intracellular], NADP(+) [intracellular], NADPH [intracellular], water [intracellular]
   rate = intracellular * function_107(Keq_r_0419, Vmax_r_0419, intracellular, kmp_s_0470r_0419, kmp_s_0514r_0419, kmp_s_1028r_0419, kmp_s_1091r_0419, kmp_s_1434_br_0419, kms_s_0763_br_0419, kms_s_0968r_0419, kms_s_1005r_0419, kms_s_1096r_0419, s_0470, s_0514, s_0763_b, s_0968, s_1005, s_1028, s_1091, s_1096, s_1434_b)
   with Keq_r_0419 = 3.64962, Vmax_r_0419 = 0.00599719, kmp_s_0470r_0419 = 1, kmp_s_0514r_0419 = 0.549, kmp_s_1028r_0419 = 0.549, kmp_s_1091r_0419 = 0.549, kmp_s_1434_br_0419 = 0.549, kms_s_0763_br_0419 = 0.549, kms_s_0968r_0419 = 0.549, kms_s_1005r_0419 = 0.549, kms_s_1096r_0419 = 0.549
   GENE_ASSOCIATION:(YGR037C and YKL182W and YNR016C and YPL231W)
108. fatty acid synthase (n-C16:0): 3 H+ [intracellular] + malonyl-CoA [intracellular] + myristate [intracellular] + 2 NADPH [intracellular] <=> carbon dioxide [intracellular] + coenzyme A [intracellular] + 2 NADP(+) [intracellular] + palmitate [intracellular] + water [intracellular]
   modifiers: carbon dioxide [intracellular], coenzyme A [intracellular], H+ [intracellular], malonyl-CoA [intracellular], myristate [intracellular], NADP(+) [intracellular], NADPH [intracellular], palmitate [intracellular], water [intracellular]
   rate = intracellular * function_108(Keq_r_0421, Vmax_r_0421, intracellular, kmp_s_0470r_0421, kmp_s_0514r_0421, kmp_s_1091r_0421, kmp_s_1170r_0421, kmp_s_1434_br_0421, kms_s_0763_br_0421, kms_s_1005r_0421, kms_s_1028r_0421, kms_s_1096r_0421, s_0470, s_0514, s_0763_b, s_1005, s_1028, s_1091, s_1096, s_1170, s_1434_b)
   with Keq_r_0421 = 3.64962, Vmax_r_0421 = 0.00599719, kmp_s_0470r_0421 = 1, kmp_s_0514r_0421 = 0.549, kmp_s_1091r_0421 = 0.549, kmp_s_1170r_0421 = 0.549, kmp_s_1434_br_0421 = 0.549, kms_s_0763_br_0421 = 0.549, kms_s_1005r_0421 = 0.549, kms_s_1028r_0421 = 0.549, kms_s_1096r_0421 = 0.549
   GENE_ASSOCIATION:(YGR037C and YKL182W and YNR016C and YPL231W)
109. fatty acid synthase (n-C18:0): 3 H+ [intracellular] + malonyl-CoA [intracellular] + 2 NADPH [intracellular] + palmitate [intracellular] <=> carbon dioxide [intracellular] + coenzyme A [intracellular] + 2 NADP(+) [intracellular] + stearate [intracellular] + water [intracellular]
   modifiers: carbon dioxide [intracellular], coenzyme A [intracellular], H+ [intracellular], malonyl-CoA [intracellular], NADP(+) [intracellular], NADPH [intracellular], palmitate [intracellular], stearate [intracellular], water [intracellular]
   rate = intracellular * function_109(Keq_r_0423, Vmax_r_0423, intracellular, kmp_s_0470r_0423, kmp_s_0514r_0423, kmp_s_1091r_0423, kmp_s_1329r_0423, kmp_s_1434_br_0423, kms_s_0763_br_0423, kms_s_1005r_0423, kms_s_1096r_0423, kms_s_1170r_0423, s_0470, s_0514, s_0763_b, s_1005, s_1091, s_1096, s_1170, s_1329, s_1434_b)
   with Keq_r_0423 = 3.64962, Vmax_r_0423 = 0.00599718, kmp_s_0470r_0423 = 1, kmp_s_0514r_0423 = 0.549, kmp_s_1091r_0423 = 0.549, kmp_s_1329r_0423 = 0.549, kmp_s_1434_br_0423 = 0.549, kms_s_0763_br_0423 = 0.549, kms_s_1005r_0423 = 0.549, kms_s_1096r_0423 = 0.549, kms_s_1170r_0423 = 0.549
   GENE_ASSOCIATION:(YGR037C and YKL182W and YNR016C and YPL231W)
110. fatty acid synthase (n-C24:0), lumped reaction: 9 H+ [intracellular] + 3 malonyl-CoA [intracellular] + 6 NADPH [intracellular] + stearate [intracellular] <=> 3 carbon dioxide [intracellular] + 3 coenzyme A [intracellular] + lignocerate [intracellular] + 6 NADP(+) [intracellular] + 3 water [intracellular]
   modifiers: carbon dioxide [intracellular], coenzyme A [intracellular], H+ [intracellular], lignocerate [intracellular], malonyl-CoA [intracellular], NADP(+) [intracellular], NADPH [intracellular], stearate [intracellular], water [intracellular]
   rate = intracellular * function_110(Keq_r_0425, Vmax_r_0425, intracellular, kmp_s_0470r_0425, kmp_s_0514r_0425, kmp_s_0987r_0425, kmp_s_1091r_0425, kmp_s_1434_br_0425, kms_s_0763_br_0425, kms_s_1005r_0425, kms_s_1096r_0425, kms_s_1329r_0425, s_0470, s_0514, s_0763_b, s_0987, s_1005, s_1091, s_1096, s_1329, s_1434_b)
   with Keq_r_0425 = 40.2, Vmax_r_0425 = 0.0118696, kmp_s_0470r_0425 = 1, kmp_s_0514r_0425 = 0.549, kmp_s_0987r_0425 = 0.549, kmp_s_1091r_0425 = 0.549, kmp_s_1434_br_0425 = 0.549, kms_s_0763_br_0425 = 0.549, kms_s_1005r_0425 = 0.549, kms_s_1096r_0425 = 0.549, kms_s_1329r_0425 = 0.549
   GENE_ASSOCIATION:(YCR034W and YDL015C and YLR372W)
111. fatty acyl-CoA synthase (n-C10:0CoA): 3 H+ [intracellular] + malonyl-CoA [intracellular] + 2 NADPH [intracellular] + octanoyl-CoA [intracellular] <=> carbon dioxide [intracellular] + coenzyme A [intracellular] + decanoyl-CoA [intracellular] + 2 NADP(+) [intracellular] + water [intracellular]
   modifiers: carbon dioxide [intracellular], coenzyme A [intracellular], decanoyl-CoA [intracellular], H+ [intracellular], malonyl-CoA [intracellular], NADP(+) [intracellular], NADPH [intracellular], octanoyl-CoA [intracellular], water [intracellular]
   rate = intracellular * function_111(Keq_r_0429, Vmax_r_0429, intracellular, kmp_s_0470r_0429, kmp_s_0514r_0429, kmp_s_0582r_0429, kmp_s_1091r_0429, kmp_s_1434_br_0429, kms_s_0763_br_0429, kms_s_1005r_0429, kms_s_1096r_0429, kms_s_1140r_0429, s_0470, s_0514, s_0582, s_0763_b, s_1005, s_1091, s_1096, s_1140, s_1434_b)
   with Keq_r_0429 = 3.64962, Vmax_r_0429 = 0.0179399, kmp_s_0470r_0429 = 1, kmp_s_0514r_0429 = 0.549, kmp_s_0582r_0429 = 0.549, kmp_s_1091r_0429 = 0.549, kmp_s_1434_br_0429 = 0.549, kms_s_0763_br_0429 = 0.549, kms_s_1005r_0429 = 0.549, kms_s_1096r_0429 = 0.549, kms_s_1140r_0429 = 0.549
   GENE_ASSOCIATION:(YGR037C and YKL182W and YNR016C and YPL231W)
112. fatty acyl-CoA synthase (n-C8:0CoA), lumped reaction: acetyl-CoA [intracellular] + 9 H+ [intracellular] + 3 malonyl-CoA [intracellular] + 6 NADPH [intracellular] <=> 3 carbon dioxide [intracellular] + 3 coenzyme A [intracellular] + 6 NADP(+) [intracellular] + octanoyl-CoA [intracellular] + 3 water [intracellular]
   modifiers: acetyl-CoA [intracellular], carbon dioxide [intracellular], coenzyme A [intracellular], H+ [intracellular], malonyl-CoA [intracellular], NADP(+) [intracellular], NADPH [intracellular], octanoyl-CoA [intracellular], water [intracellular]
   rate = intracellular * function_112(Keq_r_0430, Vmax_r_0430, intracellular, kmp_s_0470r_0430, kmp_s_0514r_0430, kmp_s_1091r_0430, kmp_s_1140r_0430, kmp_s_1434_br_0430, kms_s_0380r_0430, kms_s_0763_br_0430, kms_s_1005r_0430, kms_s_1096r_0430, s_0380, s_0470, s_0514, s_0763_b, s_1005, s_1091, s_1096, s_1140, s_1434_b)
   with Keq_r_0430 = 40.2, Vmax_r_0430 = 0.0237906, kmp_s_0470r_0430 = 1, kmp_s_0514r_0430 = 0.549, kmp_s_1091r_0430 = 0.549, kmp_s_1140r_0430 = 0.549, kmp_s_1434_br_0430 = 0.549, kms_s_0380r_0430 = 0.549, kms_s_0763_br_0430 = 0.549, kms_s_1005r_0430 = 0.549, kms_s_1096r_0430 = 0.549
   GENE_ASSOCIATION:(YGR037C and YKL182W and YNR016C and YPL231W)
113. fatty-acid--CoA ligase (n-C24:0): ATP [intracellular] + coenzyme A [intracellular] + lignocerate [intracellular] <=> AMP [intracellular] + diphosphate [intracellular] + tetracosanoyl-CoA [intracellular]
   modifiers: AMP [intracellular], ATP [intracellular], coenzyme A [intracellular], diphosphate [intracellular], lignocerate [intracellular], tetracosanoyl-CoA [intracellular]
   rate = intracellular * function_113(Keq_r_0437, Vmax_r_0437, intracellular, kmp_s_0434r_0437, kmp_s_0605r_0437, kmp_s_1355r_0437, kms_s_0446r_0437, kms_s_0514r_0437, kms_s_0987r_0437, s_0434, s_0446, s_0514, s_0605, s_0987, s_1355)
   with Keq_r_0437 = 1.26869, Vmax_r_0437 = 0.0038115, kmp_s_0434r_0437 = 1.25956, kmp_s_0605r_0437 = 0.549, kmp_s_1355r_0437 = 0.549, kms_s_0446r_0437 = 1.09208, kms_s_0514r_0437 = 0.549, kms_s_0987r_0437 = 0.549
   GENE_ASSOCIATION:YBR041W
114. fatty-acid--CoA ligase (octadecanoate): AMP [intracellular] + diphosphate [intracellular] + stearoyl-CoA [intracellular] <=> ATP [intracellular] + coenzyme A [intracellular] + stearate [intracellular]
   modifiers: AMP [intracellular], ATP [intracellular], coenzyme A [intracellular], diphosphate [intracellular], stearate [intracellular], stearoyl-CoA [intracellular]
   rate = intracellular * function_114(Keq_r_0439, Vmax_r_0439, intracellular, kmp_s_0446r_0439, kmp_s_0514r_0439, kmp_s_1329r_0439, kms_s_0434r_0439, kms_s_0605r_0439, kms_s_1334r_0439, s_0434, s_0446, s_0514, s_0605, s_1329, s_1334)
   with Keq_r_0439 = 0.953736, Vmax_r_0439 = 0.001914, kmp_s_0446r_0439 = 1.09208, kmp_s_0514r_0439 = 0.549, kmp_s_1329r_0439 = 0.549, kms_s_0434r_0439 = 1.25956, kms_s_0605r_0439 = 0.549, kms_s_1334r_0439 = 0.549
   GENE_ASSOCIATION:(YIL009W or YMR246W or YOR317W)

This is Stanford2013 - Kinetic model of yeast metabolic network (regulation) (BioModels BIOMD0000000497).

Organism: Saccharomyces cerevisiae
Publication: PMID 24324546
Annotated as: GO:0008152, GO:1901576

Stanford2013 - Kinetic model of yeast metabolic network (standard)
Large-scale model construction based on a logical layering of data such as reaction fluxes, metabolite concentrations, and kinetic constants. This model is built with regulatory information.
This model is described in the article:
Systematic construction of kinetic models from genome-scale metabolic networks.
Stanford NJ, Lubitz T, Smallbone K, Klipp E, Mendes P, Liebermeister W.
PLoS ONE 2013; 8(11): e79195
Abstract:
The quantitative effects of environmental and genetic perturbations on metabolism can be studied in silico using kinetic models. We present a strategy for large-scale model construction based on a logical layering of data such as reaction fluxes, metabolite concentrations, and kinetic constants. The resulting models contain realistic standard rate laws and plausible parameters, adhere to the laws of thermodynamics, and reproduce a predefined steady state. These features have not been simultaneously achieved by previous workflows. We demonstrate the advantages and limitations of the workflow by translating the yeast consensus metabolic network into a kinetic model. Despite crudely selected data, the model shows realistic control behaviour, a stable dynamic, and realistic response to perturbations in extracellular glucose concentrations. The paper concludes by outlining how new data can continuously be fed into the workflow and how iterative model building can assist in directing experiments. (part 4 of 14)